iECP_1309: Tryptophan metabolism
Organism: Escherichia coli 536
1 reaction and 1 gene.

- 2-Oxoglutarate + L-Tryptophan ⇌ L-Glutamate + Indolepyruvate C11H8NO3 in the cytosol. Tryptophan transaminase (EC 2.6.1.27), encoded by ECP_4273. Rhea 14095, 14094; KEGG R00684; MetaNetX MNXR104947.